BioModels BIOMD0000000538: Clarke2000 - One-hit model of cell death in neuronal degenerations

Organism: Homo sapiens; Mus musculus; Felis catus; Canis lupus familiaris; Rattus norvegicus
Publication: PMID 10910361
Annotated as: DOID:8466, DOID:1443, DOID:5327, DOID:5679, DOID:0050633, DOID:14330, DOID:12858, GO:0051402

Clarke2000 - One-hit model of cell death in neuronal degenerations
This one-hit model fits different neuronal-death associated diseases for different animal models.
This model is described in the article:
A one-hit model of cell death in inherited neuronal degenerations.
Clarke G, Collins RA, Leavitt BR, Andrews DF, Hayden MR, Lumsden CJ, McInnes RR.
Nature 2000 Jul; 406(6792): 195-199
Abstract:
In genetic disorders associated with premature neuronal death, symptoms may not appear for years or decades. This delay in clinical onset is often assumed to reflect the occurrence of age-dependent cumulative damage. For example, it has been suggested that oxidative stress disrupts metabolism in neurological degenerative disorders by the cumulative damage of essential macromolecules. A prediction of the cumulative damage hypothesis is that the probability of cell death will increase over time. Here we show in contrast that the kinetics of neuronal death in 12 models of photoreceptor degeneration, hippocampal neurons undergoing excitotoxic cell death, a mouse model of cerebellar degeneration and Parkinson's and Huntington's diseases are all exponential and better explained by mathematical models in which the risk of cell death remains constant or decreases exponentially with age. These kinetics argue against the cumulative damage hypothesis; instead, the time of death of any neuron is random. Our findings are most simply accommodated by a 'one-hit' biochemical model in which mutation imposes a mutant steady state on the neuron and a single event randomly initiates cell death. This model appears to be common to many forms of neurodegeneration and has implications for therapeutic strategies.

Compartments: Brain (size 1) BTO:0000142

Species
- ONLnr: initial 100; fixed; BTO:0005600. Outer nuclear layer in nr/nr mice Constant risk equation, according to the article
- ONLpcd: initial 100; fixed; BTO:0005600. Outer nuclear layer in pcd/pcd mice Constant risk equation, according to the article
- ONLrom: initial 100; fixed; BTO:0005600. Outer nuclear layer in Rom1-/- mice Exponentially decreasing risk equation, according to supplementary information

Rules and equations
- ONLrom = ONLrom_0 * exp((exp((-Rrom) * time) - 1) * Murom / Rrom) * 100 / ONLrom_0
- d(ONLnr)/dt = (-Munr) * ONLnr
- d(ONLpcd)/dt = (-Mupcd) * ONLpcd

Parameters
Munr = 0.278; Mupcd = 0.223; Rrom = 0.103; ONLrom_0 (ONLrom) = 40.947; Murom = 0.0708